DAB2IP (Homo sapiens): relations recorded in Comparative Toxicogenomics Database

DAB2IP is affected by 17alpha-ethynylestradiol [PMID 18936297]; Aflatoxin B2 alpha [PMID 30157460]; Arsenic Trioxide [PMID 22521957]; Copper [PMID 30911355]; FR900359 [PMID 37730182]; N(alpha)-methyl-L-tryptophan [PMID 31054353]; aflatoxin B1 [PMID 27153756, 30157460]; all-trans-retinoic acid [PMID 33167477]; benzo[a]pyrene [PMID 27901495, 30157460]; benzo[e]pyrene [PMID 30157460]; bisphenol A [PMID 27685785, 31601247, 34947998]; cadmium dichloride [PMID 26472689]; caffeine [PMID 35688186]; calcitriol [PMID 16002434]; chelator [PMID 30911355]; cisplatin [PMID 27392435]; cobalt dichloride [PMID 19320972]; copper(II) sulfate [PMID 19549813]; coumarin [PMID 35688186]; cyclosporin A [PMID 25562108]; dicrotophos [PMID 28302478]; hexadecanoic acid [PMID 28073184]; methapyrilene [PMID 30157460]; quercetin [PMID 35688186]; silicon dioxide [PMID 25895662].
DAB2IP is affected by sodium arsenite [PMID 25199682, 30167605]; sunitinib [PMID 31533062].